# TMEM164
Organism: Homo sapiens
Identifier: Q5U3C3
Protein name: Transmembrane protein 164

Regulation collected from pathway and interaction resources:
1. ATR (Serine/threonine-protein kinase ATR) acts on TMEM164 [SPIKE; PMID 18077418]
2. MYC (Myc proto-oncogene protein) inhibits TMEM164 [SPIKE; PMID 17093053]
3. AR (Androgen receptor) regulates transcription of TMEM164 [HTRIdb; PMID 20610535]
4. ESR1 (Estrogen receptor) regulates transcription of TMEM164 [HTRIdb, PAZAR, ReMap, DoRothEA confidence B; PMID 18414489]
5. ZNF263 (Zinc finger protein 263) regulates transcription of TMEM164 [ENCODE-proximal, HOCOMOCO, PAZAR, DoRothEA confidence C; PMID 19887448]

Intercellular roles and location: intracellular, transmembrane